Plant Extracts
Canis lupus familiaris, Comparative Toxicogenomics Database, MeSH D010936

Effects on cell and tissue processes:
- Plant Extracts affects cell growth, in Bone Marrow, Mesoderm, Enterocytes, Cells, Cultured (PMID 25976427)
- Plant Extracts affects cell growth, in Bone Marrow, Mesoderm, Stem Cells, Cells, Cultured (PMID 25976427)
- Plant Extracts results in decreased cell population proliferation, in Kidney Tubules, Proximal, Cells, Cultured (PMID 25458622)
